Organisms with evidence: Arabidopsis thaliana, Brassica oleracea var. italica, Escherichia coli str. K-12 substr. MG1655, Homo sapiens, Wollastonia biflora
Source: MetaCyc

Steps:
1. S-methyl-L-methionine + L-homocysteine => H+ + 2 L-methionine (EC 2.1.1.10)
   enzyme: S-methyl-L-methionine:homocysteine S-methyltransferase [Arabidopsis thaliana], encoded by HMT2 (At3g63250)
   enzyme: homocysteine S-methyltransferase [Brassica oleracea], encoded by SMT (Q4VNK0), HMT1 (A4ZGQ8); inhibited by L-methionine
   enzyme: homocysteine S-methyltransferase [Escherichia coli], encoded by mmuM (b0261); located in cytosol
   enzyme: S-methylmethionine:homocysteine S-methyltransferase [Arabidopsis thaliana], encoded by HMT1 (At3g25900); inhibited by L-methionine
   enzyme: homocysteine S-methyltransferase [Arabidopsis thaliana], encoded by HMT3 (At3g22740)
   enzyme: S-methylmethionine homocysteine methyltransferase [Homo sapiens], encoded by BHMT2 (Q9H2M3)
   follows step 2
2. S-adenosyl-L-methionine + L-methionine => S-adenosyl-L-homocysteine + S-methyl-L-methionine (EC 2.1.1.12)
   enzyme: methionine S-methyltransferase [Wedelia biflora], encoded by MMT1 (Q9SWR3)
   enzyme: methionine S-methyltransferase, gene not recorded
   enzyme: methionine S-methyltransferase [Arabidopsis thaliana], encoded by MMT

Genes (8): HMT2, SMT, mmuM, HMT1, HMT3, BHMT2, MMT1, MMT

This is the pathway S-methyl-L-methionine cycle

Identifier: PWY-5441
Synonyms: SMM cycle
Pathway class: Metabolite Interconversion
Expected taxonomic range: Embryophyta
